S-methyl-5'-thioadenosine degradation IV (MetaCyc pathway; reactions matched in BKMS-react)

1. S-methyl-5'-thioadenosine + H2O = S-methyl-5-thio-D-ribose + adenine
   enzyme: methylthioadenosine nucleosidase (EC 3.2.2.16) [Arabidopsis thaliana MTN1]; adenosylhomocysteine nucleosidase (EC 3.2.2.9) [Escherichia coli K-12 mtnN; Arabidopsis thaliana MTN2; Bacillus subtilis subsp. subtilis str. 168 mtnN]
   note: natural substrates
   ids: KEGG R01401; MetaCyc METHYLTHIOADENOSINE-NUCLEOSIDASE-RXN; SABIO-RK 1593; BRENDA BR19228,BR53084
Gene names in square brackets are Swiss-Prot proteins with that EC number.